A compound

[Properties]
* Formula: C22H26O5
* Exact mass: 370.178
* Mol weight: 370.4388

[Reactions]
* Geranyl diphosphate + 2-O,3-Dimethylflaviolin <=> Diphosphate + this compound (R11087, EC 2.5.1.125)

The compound described above: 7-O-Geranyl-2-O,3-dimethylflaviolin
KEGG compound C21003

[Cross-references]
* PubChem: 254741461
